Pathway figure: Glucose uptake in adipose tissue and its regulation by ghrelin
Paper: Effect of Ghrelin on Glucose-Insulin Homeostasis: Therapeutic Implications. Susana Sangiao-Alvarellos, et al. Int J Pept. 2010;2010:234709. PMC2911604, Figure 3
Text mining of the figure suggests these Homo sapiens genes: IRS1, PIK3CB, GHRL, GNAS, GSK3B, PIK3R3, PIK3R6, GSK3A, PIK3R4, PIK3CG, SLC2A4, PIK3R5, PIK3CD, PIK3CA, GNAL

Caption: Glucose uptake in adipose tissue and its regulation by ghrelin. Insulin activates the IR, which phosphorylates and recruits different substrate adaptors such as the IRS family of proteins. Tyrosine phosphorylated IRS then displays binding sites for numerous signaling partners. Among them, PI3K has a major role in insulin function, mainly via the activation of the AKT/PKB and the PKCz cascades. Activated AKT induces glycogen synthesis, through inhibition of GSK-3. Insulin stimulates glucose uptake in muscle and adipocytes via translocation of GLUT-4 vesicles to the plasma membrane. GLUT-4 translocation involves the PI3K/AKT pathway. Ghrelin treatment induced increases IRS-1 and AKT phosphorylation, but when the adipocytes were treated with wortmannin, a PI3K inhibitor, completely blocked this ghrelin induced increase in glucose transport and phospho-AKT expression, suggesting that PI3K/AKT activation may mediate the effect of ghrelin on glucose transport in these adipocytes.
